CDS1 (CDP-diacylglycerol synthase (phosphatidate cytidylyltransferase) 1)
Signalling relations curated in SPIKE. Organism: Homo sapiens.

- Interacts with: BRCA1 (IP) [PMID 16713569]